Possible Homo sapiens genes, matched automatically to the figure's text: CCL18, ALOX12, MYD88, MARVELD3, TLR4, PTEN, CXCR4

Caption: It illustrates the signaling pathways in hepatocellular carcinoma (HCC) showing how PI3K/Akt and NF-κB signaling, activated by external stimuli like CCL18 and LPS, involve receptors such as TLR4 and CXCR4. Crosstalk with HIF-α and microRNAs promotes epithelial-mesenchymal transition (EMT), tissue remodeling, and mesenchymal traits via transcriptional regulators like Snail. Natural substances such as apigenin and DMF inhibit NF-κB activation
Paper: Nanocarrier-mediated targeting of NF-κB and JAK/STAT signaling pathways in hepatocellular carcinoma: mechanisms and therapeutic strategies. Muhammad Azhar, et al. J Exp Clin Cancer Res. 2026;45(NA). PMC13285497, F2
Pathway figure: It illustrates the signaling pathways in hepatocellular carcinoma (HCC) showing how PI3K/Akt and NFKB signaling, activated by external stimuli like CCL18 and LPS, involve receptors such as TLR4 and CXCR4
